Caption: Modular representation of the mechanism of action of genistein in AML, based on empirical evidences. Genistein exerts its anti-leukemic effect in AML cells via down-regulation of the mTOR pathway leading to repression of protein synthesis, induction of cell cycle arrest, and elevation of apoptosis. The only difference in the mode of action by genistein between the two AML cell lines is that G1 cell cycle arrest is triggered in MV4-11 cells but G2/M cell cycle arrest is triggered in HL-60 cells.
Paper: Genistein exerts anti-leukemic effects on genetically different acute myeloid leukemia cell lines by inhibiting protein synthesis and cell proliferation while inducing apoptosis – molecular insights from an iTRAQ™ quantitative proteomics study. Karthik Narasimhan, et al. Oncoscience. 2015;2(2):111-124. PMC4381704, F10
Pathway figure: Genistein exerts anti-leukemic effects on genetically different acute myeloid leukemia cell lines by inhibiting protein synthesis and cell proliferation while inducing apoptosis – molecular insights from an iTRAQ™ quantitative proteomics study
